Lev-EIIA-phosphate (cpd16186) in ModelSEED biochemistry

Formed in:
- HPr-His15-phosphate + Lev-EIIA <=> HPr + Lev-EIIA-phosphate (rxn11120)
Consumed in:
- Lev-EIIBCD + Lev-EIIA-phosphate <=> Lev-EIIBCD-phosphate + Lev-EIIA (rxn11121)